EC 1.14.14.179: brassinosteroid 6-oxygenase (BRENDA)
KEGG pathways: Biosynthesis of secondary metabolites; Brassinosteroid biosynthesis

Protein in Arabidopsis thaliana: CYP85A2 (Q940V4) (bifunctional enzyme, possesses brassinosteroid C-6 oxidase and brassinolide synthase activity, reactions of ECs 1.14.14.179 and 1.14.14.180) [Kim 2005]; CYP85A1 (Q9FMA5) [Shimada 2001]
Natural substrates and products in Arabidopsis thaliana: 3-dehydro-6-deoxoteasterone + O2 + [reduced NADPH-hemoprotein reductase] -> 3-dehydroteasterone+ H2O + [oxidized NADPH-hemoprotein reductase] [Shimada 2001]; 6-deoxocastasterone + 2 O2 + 2 [reduced NADPH-hemoprotein reductase] -> castasterone + 3 H2O + 2 [oxidized NADPH-hemoprotein reductase] [Shimada 2001]; 6-deoxocastasterone + O2 + [reduced NADPH-hemoprotein reductase] -> 6alpha-hydroxy-6-deoxocastasterone + H2O + [oxidized NADPH-hemoprotein reductase] [Shimada 2001]; 6-deoxoteasterone + O2 + [reduced NADPH-hemoprotein reductase] -> teasterone + H2O + [oxidized NADPH-hemoprotein reductase] [Shimada 2001]; 6-deoxotyphasterol + O2 + [reduced NADPH-hemoprotein reductase] -> typhasterol + H2O + [oxidized NADPH-hemoprotein reductase] [Shimada 2001]; 6alpha-hydroxy-6-deoxocastasterone + O2 + [reduced NADPH-hemoprotein reductase] -> castasterone + 2 H2O + [oxidized NADPH-hemoprotein reductase] [Shimada 2001]
Substrates and products in Arabidopsis thaliana: 3-dehydro-6-deoxoteasterone + O2 + [reduced NADPH-hemoprotein reductase] -> 3-dehydroteasterone + H2O + [oxidized NADPH-hemoprotein reductase] [Kim 2005]; 6-deoxocastasterone + 2 O2 + 2 [reduced NADPH-hemoprotein reductase] -> castasterone + 3 H2O + 2 [oxidized NADPH-hemoprotein reductase] [Kim 2005]; 6-deoxocastasterone + O2 + [reduced NADPH-hemoprotein reductase] -> 6alpha-hydroxy-6-deoxocastasterone + H2O + [oxidized NADPH-hemoprotein reductase] [Kim 2005]; 6-deoxoteasterone + O2 + [reduced NADPH-hemoprotein reductase] -> teasterone + H2O + [oxidized NADPH-hemoprotein reductase] [Kim 2005]; 6-deoxotyphasterol + O2 + [reduced NADPH-hemoprotein reductase] -> typhasterol + H2O + [oxidized NADPH-hemoprotein reductase] [Kim 2005]; 6alpha-hydroxy-6-deoxocastasterone + O2 + [reduced NADPH-hemoprotein reductase] -> castasterone + 2 H2O + [oxidized NADPH-hemoprotein reductase] [Kim 2005]
Function in Arabidopsis thaliana: physiological function (enzyme is a cytochrome P450 that mediates Baeyer-Villiger oxidation in plants. Castasterone is a bioactive brassinosteroid that controls the overall growth and development of Arabidopsis plants. Mutant studies also revealed that brassinolide may not always be necessary for normal growth and development but Arabidopsis plants acquire great benefit in terms of growth and development in the presence of brassinolide) [Kim 2005]; metabolism (enzyme catalyzes the C-6 hydoxylation of several brassinosteroid biosynthesis intermediates, and the further oxidation of the hydroxyl group to an oxo group) [Shimada 2001]
Cloning in Arabidopsis thaliana: expression in yeast [Kim 2005, Shimada 2001]
Names used in Arabidopsis thaliana: BR6OX2 [Kim 2005]; CYP85A2 [Kim 2005]; AtBR6ox [Shimada 2001]; BR6OX1 [Shimada 2001]; CYP85A1 [Shimada 2001]

Protein in Oryza sativa Japonica Group: CYP85A1 (Q8GSQ1) [Hong 2002, Mori 2002]
Substrates and products in Oryza sativa Japonica Group: 3-dehydro-6-deoxoteasterone + O2 + [reduced NADPH-hemoprotein reductase] -> 3-dehydroteasterone+ H2O + [oxidized NADPH-hemoprotein reductase] [Hong 2002]; 6-deoxocastasterone + 2 O2 + 2 [reduced NADPH-hemoprotein reductase] -> castasterone + 3 H2O + 2 [oxidized NADPH-hemoprotein reductase] [Hong 2002]; 6-deoxocastasterone + O2 + [reduced NADPH-hemoprotein reductase] -> 6alpha-hydroxy-6-deoxocastasterone + H2O + [oxidized NADPH-hemoprotein reductase] [Hong 2002]; 6-deoxoteasterone + O2 + [reduced NADPH-hemoprotein reductase] -> teasterone + H2O + [oxidized NADPH-hemoprotein reductase] [Hong 2002]; 6-deoxotyphasterol + O2 + [reduced NADPH-hemoprotein reductase] -> typhasterol + H2O + [oxidized NADPH-hemoprotein reductase] [Hong 2002]; no substrates: campestanol , 6-deoxocathasterone [Hong 2002]
Function in Oryza sativa Japonica Group: physiological function (BRD1 mutants show defects in the elongation of the stem and leaves, primarily owing to a failure in the organization and polar elongation of the leaf and stem cells) [Hong 2002]; physiological function (a mutant defective in BRD1 has very short leaf sheaths, has short, curled, and frizzled leaf blades, has few tillers and is sterile under normal growth conditions. Exogenously supplied brassinolide considerably restores the normal phenotype. Under darkness, the mutant shows constitutive photomorphogenesis) [Mori 2002]
Expression in Oryza sativa Japonica Group: down-regulated (expression is negatively regulated by brassinolide treatment) [Hong 2002]
Source tissue in Oryza sativa Japonica Group: leaf (preferential expression in the leaf sheath) [Hong 2002]; gene is expressed at a low level in all of the examined tissues [Hong 2002]
Names used in Oryza sativa Japonica Group: brassinosteroid-dependent 1 [Hong 2002, Mori 2002]; Brd1 [Hong 2002, Mori 2002]; CYP85A1 [Hong 2002, Mori 2002]; dwarf [Hong 2002, Mori 2002]

Protein in Solanum lycopersicum: CYP85A1 (Q43147) [Shimada 2001]
Natural substrates and products in Solanum lycopersicum: 3-dehydro-6-deoxoteasterone + O2 + [reduced NADPH-hemoprotein reductase] -> 3-dehydroteasterone+ H2O + [oxidized NADPH-hemoprotein reductase] [Shimada 2001]; 6-deoxocastasterone + 2 O2 + 2 [reduced NADPH-hemoprotein reductase] -> castasterone + 3 H2O + 2 [oxidized NADPH-hemoprotein reductase] [Shimada 2001]; 6-deoxocastasterone + O2 + [reduced NADPH-hemoprotein reductase] -> 6alpha-hydroxy-6-deoxocastasterone + H2O + [oxidized NADPH-hemoprotein reductase] [Shimada 2001]; 6-deoxoteasterone + O2 + [reduced NADPH-hemoprotein reductase] -> teasterone + H2O + [oxidized NADPH-hemoprotein reductase] [Shimada 2001]; 6-deoxotyphasterol + O2 + [reduced NADPH-hemoprotein reductase] -> typhasterol + H2O + [oxidized NADPH-hemoprotein reductase] [Shimada 2001]; 6alpha-hydroxy-6-deoxocastasterone + O2 + [reduced NADPH-hemoprotein reductase] -> castasterone + 2 H2O + [oxidized NADPH-hemoprotein reductase] [Shimada 2001]
Function in Solanum lycopersicum: metabolism (enzyme catalyzes the C-6 hydoxylation of several brassinosteroid biosynthesis intermediates, and the further oxidation of the hydroxyl group to an oxo group) [Shimada 2001]
Cloning in Solanum lycopersicum: expression in yeast [Shimada 2001]
Names used in Solanum lycopersicum: CYP85 [Shimada 2001]

Protein in Brachypodium distachyon: CYP85A1 (I1GQE7) [Roh 2020]
Substrates and products in Brachypodium distachyon: 6-deoxocastasterone + 2 O2 + 2 [reduced NADPH-hemoprotein reductase] -> castasterone + 3 H2O + 2 [oxidized NADPH-hemoprotein reductase] [Roh 2020]
Function in Brachypodium distachyon: physiological function (there are campestanol-dependent and campestanol-independent pathways in Brachypodium distachyon that synthesize 24-methylated brassinosteroids. Brassinolide is not identified) [Roh 2020]
Source tissue in Brachypodium distachyon: seed [Roh 2020]
Names used in Brachypodium distachyon: CYP85A1 [Roh 2020]

References:
[Roh 2020] Roh, J.; Moon, J.; Youn, J.H.; Seo, C.; Park, Y.J.; Kim, S.K. Establishment of biosynthetic pathways to generate castasterone as the biologically active brassinosteroid in Brachypodium distachyon (2020), J. Agric. Food Chem., 68, 3912-3923 .
[Kim 2005] Kim, T.W.; Hwang, J.Y.; Kim, Y.S.; Joo, S.H.; Chang, S.C.; Lee, J.S.; Takatsuto, S.; Kim, S.K. Arabidopsis CYP85A2, a cytochrome P450, mediates the Baeyer-Villiger oxidation of castasterone to brassinolide in brassinosteroid biosynthesis (2005), Plant Cell, 17, 2397-2412 .
[Hong 2002] Hong, Z.; Ueguchi-Tanaka, M.; Shimizu-Sato, S.; Inukai, Y.; Fujioka, S.; Shimada, Y.; Takatsuto, S.; Agetsuma, M.; Yoshida, S.; Watanabe, Y.; Uozu, S.; Kitano, H.; Ashikari, M.; Matsuoka, M. Loss-of-function of a rice brassinosteroid biosynthetic enzyme, C-6 oxidase, prevents the organized arrangement and polar elongation of cells in the leaves and stem (2002), Plant J., 32, 495-508 .
[Shimada 2001] Shimada, Y.; Fujioka, S.; Miyauchi, N.; Kushiro, M.; Takatsuto, S.; Nomura, T.; Yokota, T.; Kamiya, Y.; Bishop, G.; Yoshida, S. Brassinosteroid-6-oxidases from Arabidopsis and tomato catalyze multiple C-6 oxidations in brassinosteroid biosynthesis1 (2001), Plant Physiol., 126, 770-779 .
[Mori 2002] Mori, M.; Nomura, T.; Ooka, H.; Ishizaka, M.; Yokota, T.; Sugimoto, K.; Okabe, K.; Kajiwara, H.; Satoh, K.; Yamamoto, K.; Hirochika, H.; Kikuchi, S. Isolation and characterization of a rice dwarf mutant with a defect in brassinosteroid biosynthesis (2002), Plant Physiol., 130, 1152-1161 .